Organism: Escherichia coli K-12 MG1655
Source: RegulonDB 14.5
Location: 853183-854765, forward strand
Promoter sequences: the transcription start is the capital letter

Genes in order:
1. mntR (b0817): DNA-binding transcriptional dual regulator MntR
2. ybiR (b0818): putative transporter YbiR

Transcription units:
- mntR, ybiR, from promoter mntRp, start -85 from mntR, sequence tgattgcattacatacagatatagcacaggctatattatatagctattgctaaaacgttaAttttttgtaccttcgcaact. Weak evidence.

Operon: mntR-ybiR
